N-acetyl-demethyl-PTT (cpd23075) in ModelSEED biochemistry

formula C12H20N3O7P, charge -2, mass 351.0; SMILES CC(=O)N[C@@H](CC[PH](=O)[O-])C(=O)N[C@@H](C)C(=O)N[C@@H](C)C(=O)[O-]; InChIKey UIFMNMVSZSUBTD-ZKWXMUAHSA-L

Synonyms: N-acetyldemethyl-PTT; N-acetyldemethylphosphinothricin tripeptide; N-acetylphosphinothricyl-L-alanyl-L-alanine; N-acetyl-demethylphophinothricin tripeptide

MetaCyc CPD-11747

Formed in:
- 2 L-Alanine + N-Adpt <=> 2 H2O + N-acetyl-demethyl-PTT (rxn21149)
- H2O + AcDMPT-L-Alanyl-L-Alanyl-PhsC <=> H+ + ACP + N-acetyl-demethyl-PTT (rxn44608)
Consumed in:
- Methylcobalamin + N-acetyl-demethyl-PTT => H+ + Vitamin B12r + N-acetyl-PTT (rxn21150)
- 2 S-Adenosyl-L-methionine + N-acetyl-demethyl-PTT + Donor-H2 <=> S-Adenosyl-homocysteine + L-Methionine + 2 H+ + 5'-Deoxyadenosine + Acceptor + N-acetyl-PTT (rxn45176)